# Protirelin tartrate hydrate (JP18)
KEGG drug D02007
Also called: Hirtonin (TN)

## Properties
  Formula: C16H22N6O4. C4H6O6. H2O
  Exact mass: 530.1973
  Mol weight: 530.49

## Efficacy
  Thyrotropin-releasing hormone receptor agonist

## Targets
  TRHR

## Pathways of the targets
  Calcium signaling pathway (hsa04020)
  Neuroactive ligand-receptor interaction (hsa04080)

## Classification
  Anatomical Therapeutic Chemical (ATC) classification > V VARIOUS > V04 DIAGNOSTIC AGENTS > V04C OTHER DIAGNOSTIC AGENTS > V04CJ Tests for thyreoidea function > V04CJ02 Protirelin
  Therapeutic category of drugs in Japan > 1  Agents affecting nervous system and sensory organs > 11  Agents affecting central nervous system > 119  Miscellaneous > 1190  Miscellaneous
  Therapeutic category of drugs in Japan > 7  Agents not mainly for therapeutic purpose > 72  Intracorporeal diagnostic agents > 722  Various function testing reagents > 7223  Diagnostic reagents for endocrine function
  Target-based classification of drugs > G Protein-coupled receptors > Rhodopsin family > Thyrotropin-releasing hormone > TRHR
  Drugs listed in the Japanese Pharmacopoeia > Chemicals

## Comment
  tripeptide
  Therapeutic category: 1190 7223
  ATC code: V04CJ02
  Chemical structure group: DG01171
  Product (DG01171): D00176<JP> D02007<JP>

## Cross-references
  CAS: 53935-32-3
  PubChem: 7849069
  LigandBox: D02007
  NIKKAJI: J391.511E
